Organism: Candida albicans (strain SC5314 / ATCC MYA-2876) (Yeast)

Sub-pathway: phosphatidylethanolamine from CDP-diacylglycerol
Step 2 of 2: Phosphatidylserine decarboxylase proenzyme 1, mitochondrial, gene PSD1 (CAALFM_C100610WA), UniProt Q5ABC5, EC 4.1.1.65
  a 1,2-diacyl-sn-glycero-3-phospho-L-serine + H(+) = a 1,2-diacyl-sn-glycero-3-phosphoethanolamine + CO2 [RHEA:20828]
  Cofactors: pyruvate
  Location: [Phosphatidylserine decarboxylase 1 beta chain]: Mitochondrion inner membrane; Single-pass membrane protein; Intermembrane side. [Phosphatidylserine decarboxylase 1 alpha chain]: Mitochondrion inner membrane; Peripheral membrane protein; Intermembrane side
  Evidence for the pathway: by sequence model
Step 2 of 2: Phosphatidylserine decarboxylase proenzyme 2, gene PSD2 (CAALFM_C504680WA), UniProt Q5AK66, EC 4.1.1.65
  a 1,2-diacyl-sn-glycero-3-phospho-L-serine + H(+) = a 1,2-diacyl-sn-glycero-3-phosphoethanolamine + CO2 [RHEA:20828]
  Cofactors: pyruvate, Ca(2+)
  Location: Golgi apparatus membrane; Peripheral membrane protein; Cytoplasmic side. Endosome membrane; Peripheral membrane protein; Cytoplasmic side
  Evidence for the pathway: by sequence model

Pathway: phosphatidylethanolamine biosynthesis (phospholipid metabolism) in Candida albicans (strain SC5314 / ATCC MYA-2876) (Yeast).
